Reaction: 1D-myo-inositol 1-phosphate + Dag hs 18 0 18 2 = Pail hs 18 0 18 2 + H2O
Not balanced or not checked.

The same reaction in each source database:
- BiGG: H+ + 1D-myo-Inositol 1-phosphate + Dag hs 18 0 18 2[c] = H2O H2O + Pail hs 18 0 18 2[c]

Names: PIPLC 18 0 18 2

Source identifiers: BiGG PIPLC_18_0_18_2
MetaNetX MNXR102859
